Relations of Homo sapiens SCP2 in KEGG, through Pathway Commons
The pairs below are inferred automatically from reactions and complexes. Any citations are for those, not for the pair itself.

SCP2 catalyses a step that follows the step catalysed by ACAA1 [PMID 1679347, 1703300, 7487879, 7649996, 7775433, 7923814 and 13 more]; ACOT12 [PMID 10706581]; ACOT4 [PMID 1703300, 8656081, 9153233, 9245689, 10092594, 10578051 and 13 more]; AWAT2 [PMID 10706581]; CHAT [PMID 10706581]; CPT1A [PMID 10706581, 29425493]; CPT1B [PMID 9344464, 10706581]; CPT1C [PMID 10706581]; CPT2 [PMID 1528846, 10706581]; DLAT [PMID 2198287, 10706581]; ELOVL6 [PMID 10706581, 11567032]; GCAT [PMID 2263504, 10706581, 10712613]; GNPAT [PMID 1703300, 8186247, 8656081, 9245689, 9459311, 9536089 and 6 more]; GNPNAT1 [PMID 10706581]; LPCAT3 [PMID 10706581]; LPGAT1; MBOAT1 [PMID 10706581]; MBOAT7 [PMID 10706581]; SOAT1 [PMID 9020103, 9857049, 10706581]; TAFAZZIN.
SCP2 catalyses a step that precedes the step catalysed by AACS; AASDHPPT; ACAA1 [PMID 1679347, 1703300, 3597357, 3821403, 4062874, 7487879 and 31 more]; AWAT2; CPT1A; CPT1B; CPT1C; CPT2 [PMID 1528846, 1988962, 10706581, 11274214]; DLAT [PMID 2198287, 10706581]; ELOVL6; GCAT [PMID 10706581, 10712613]; SOAT1.